Pathway figure: Finding Homes for Orphan Cytochrome P450s: CYP4V2 and CYP4F22 in Disease States
Paper: Finding Homes for Orphan Cytochrome P450s: CYP4V2 and CYP4F22 in Disease States. Edward J. Kelly, et al. Mol Interv. 2011 Apr;11(2):124-132. PMC3109859, F6
Automatic matches of the figure's words to Homo sapiens gene names (unchecked): ALOX12B, ALOXE3, CYP4F22

Caption: Steps where genetic mutations are linked to ichthyoses are illustrated. Mutations in either ALOX12B or ALOXE3 result in nonbullous congenital ichthyosiform erythroderma (NCIE), also referred to as type 5 lamellar ichthyosis. We speculate that CYP4F22 could modulate hepoxilin/trioxilin bioactivity in type 3 lamellar ichthyosis as indicated. (The omega position is highlighted in each case, suggesting a role for CYP4F22.)
